Pathway figure: Curcumin-Mediated Neurogenesis
Paper: The effect of maternal polyphenol intake on foetal neurodevelopment in rodent models: a narrative review. Kyungseo Won, et al. J Nutr Sci. 2026;15(NA). PMC13126073, F2
Automatic matches of the figure's words to Homo sapiens gene names (unchecked): CTNNB1, DBN1, MAP2, DNMT1

Caption: Mechanisms of Curcumin-Mediated Neurogenesis. (a) Chemical structure of curcumin. (b) Mechanistic illustration of the neurodevelopment pathways of curcumin. Curcumin activates the AMPK and PI3K/Akt pathways, promoting antioxidant and anti-inflammatory effects by reducing ROS and inhibiting the expression of pro-inflammatory cytokines such as IL-6 and TNF-α. Furthermore, curcumin modulates neurodevelopment by enhancing Wnt signalling and inhibiting GSK-3β, which stabilises β-catenin, leading to the upregulation of neurodevelopmental genes such as DBN1 and GAP-43. These processes influence transcription factors such as CREB and NF-κB, thereby supporting neuronal growth and synaptic plasticity essential for brain development. Illustration by BioRender. Akt: Protein kinase B, AMPK: AMP-activated protein kinase; CREB: cAMP Response Element-Binding Protein, DBN1: Drebrin 1, GAP: Growth-associated protein, GSK: Glycogen synthase kinase, IL: Interleukin, NF-κB: Nuclear factor kappa-light-chain-enhancer of activated B cells, PI3K: Phosphatidylinositol 3-kinase, ROS: Reactive oxygen species, TNF: Tumour necrosis factor
